Pathway figure: Evolution of Minimal Specificity and Promiscuity in Steroid Hormone Receptors
Paper: Evolution of Minimal Specificity and Promiscuity in Steroid Hormone Receptors. Geeta N. Eick, et al. PLoS Genet. 2012 Nov;8(11):e1003072. PMC3499368, F1
Automatic matches of the figure's words to Homo sapiens gene names (unchecked): WNK3, AR, NHS

Caption: A, Pathway for synthesis of vertebrate steroid hormones. The main pathway – synthesis of estrogens (red) via progestagens (blue) and androgens (green) – is at least as ancient as the chordate ancestor. Yellow box, synthesis pathway to corticosteroids (purple), is a later evolutionary novelty found only in vertebrates. The numbering system on the steroid backbone is shown in black. B, Phylogeny of the SR gene family. Receptors are color-coded by the classes of ligands to which they are most sensitive. Ancestral steroid receptors (AncSR1 and AncSR2) resurrected in this study are marked as circles. The number of sequences in each clade is shown in parentheses. Branch supports show approximate likelihood ratios and chi-square confidence metrics for each clade compared to the best phylogeny without that clade. Estrogen-responsive receptors are shown in red. For unreduced phylogenies and a list of sequences, see Figures S10, S11 and . C, Maximum likelihood reconstruction of ligand-contacting amino acids in AncSR1 and AncSR2, along with residues at homologous sites in extant human SRs. The steroid rings are labeled; circled R indicates polar functional groups at which the major steroid classes differ from each other; arrows indicate residues within hydrogen bonding distance. Residues that differ between AncSR1 and AncSR2 are highlighted in yellow.
